DNA and RNA Methylation Dynamics in PF Pathogenesis
The role of epigenetics in pulmonary fibrosis: recent advances in mechanistic insights and therapeutic implications. Jingru Huang, et al. Front Mol Biosci. 2025;12(NA). PMC12310491, F1

DNA and RNA Methylation Dynamics in PF Pathogenesis. TGF-β1 induces UHRF1 upregulation, promoting methylation of Beclin 1 promoter to inhibit autophagy and enhance FMT; DNA methylation reader MBD2 binds the methylated Erdr1 promoter to suppress its expression, amplifying TGF-β/Smad signaling and FMT. METTL3-mediated m6A modification drives MSC differentiation into myofibroblasts via the miRNA-21/PTEN pathway; YTHDF1 bind to m6A-modified Nrep mRNA enhances TGF-β1 secretion to accelerate FMT; PM2.5 exposure reduces miRNA-494-3p expression, allowing YTHDF2 to bind m6A-modified CDH1 mRNA and induce EMT; ZC3H13 promotes m6A methylation of Bax mRNA, reducing epithelial apoptosis via YTHDC1-mediated destabilization

Text mining of the figure suggests these Homo sapiens genes: METTL3, YTHDF1, DNMT3A, SOD2, UHRF1, PTEN, NREP, MBD2, YTHDF2, CDH1, ZC3H13, BAX
Text mining of the figure suggests these Mus musculus genes: Mettl3, Ythdf1, Dnmt3a, Sod2, Uhrf1, Pten, Nrep, Mbd2, Ythdf2, Cdh1, Zc3h13, Bax
